Organism: Pelodictyon phaeoclathratiforme (strain DSM 5477 / BU-1)

Sub-pathway: L-seryl-tRNA(Sec) from L-serine and tRNA(Sec)
Step 1 of 1: Serine--tRNA ligase, gene serS (Ppha_0931), UniProt B4SF71, EC 6.1.1.11
  tRNA(Ser) + L-serine + ATP = L-seryl-tRNA(Ser) + AMP + diphosphate + H(+) [RHEA:12292]
  tRNA(Sec) + L-serine + ATP = L-seryl-tRNA(Sec) + AMP + diphosphate + H(+) [RHEA:42580]
  Location: Cytoplasm
  Evidence for the pathway: by sequence model

Pathway: selenocysteinyl-tRNA(Sec) biosynthesis (aminoacyl-trna biosynthesis) in Pelodictyon phaeoclathratiforme (strain DSM 5477 / BU-1).
